Ortholog: protein nodulation signaling pathway 1
KEGG ortholog K27744
Symbol: NSP1

Functional classification:
* KEGG Orthology (KO) > Brite Hierarchies > Protein families: genetic information processing > Transcription factors
* Transcription factors > Eukaryotic type > Other transcription factors > GRAS

Genes in model organisms:
* Arabidopsis thaliana (thale cress): AT3G13840
* Oryza sativa japonica (Japanese rice): 107277847

References:
* Smit P et al. NSP1 of the GRAS protein family is essential for rhizobial Nod factor-induced transcription. Science 308:1789-91 (2005) PMID:15961669
* Cenci A and Rouard M. Evolutionary Analyses of GRAS Transcription Factors in Angiosperms. Front Plant Sci 8:273 (2017) PMID:28303145
